Relations of Homo sapiens CCDC60 in Comparative Toxicogenomics Database, through Pathway Commons
Gene-to-gene relations here were derived automatically, often by joining two papers through a shared chemical. They need not mean that one gene acts on the other.

CCDC60 is affected by Arsenic [PMID 25304211]; CGP 52608 [PMID 28238834]; N(alpha)-methyl-L-tryptophan [PMID 31054353]; atrazine [PMID 22378314]; benzo[a]pyrene [PMID 27901495]; bisphenol A [PMID 28505145, 31601247]; doxorubicin [PMID 25529476]; fulvestrant [PMID 31601247].
CCDC60 is in a complex with RORA.